RHEA:52060: 12-(9Z-octadecenoyloxy)-octadecanoate + H2O = 12-hydroxyoctadecanoate + (9Z)-octadecenoate + H(+)

Left side:
- 12-(9Z-octadecenoyloxy)-octadecanoate [12-[(9Z)-octadecenoyloxy]octadecanoate]: CHEBI:136302; formula C36H67O4, charge -1; SMILES CCCCCCCC/C=C\CCCCCCCC(=O)OC(CCCCCC)CCCCCCCCCCC(=O)[O-]
- H2O [water]: CHEBI:15377; formula H2O, charge 0; SMILES O
Right side:
- 12-hydroxyoctadecanoate: CHEBI:84201; formula C18H35O3, charge -1; SMILES CCCCCCC(O)CCCCCCCCCCC(=O)[O-]
- (9Z)-octadecenoate [oleate]: CHEBI:30823; formula C18H33O2, charge -1; SMILES CCCCCCCC/C=C\CCCCCCCC(=O)[O-]
- H(+) [hydron]: CHEBI:15378; formula H, charge 1; SMILES [H+]
Reaction SMILES (left to right): CCCCCCCC/C=C\CCCCCCCC(=O)OC(CCCCCC)CCCCCCCCCCC(=O)[O-].[H]O[H]>>CCCCCCC(O)CCCCCCCCCCC(=O)[O-].CCCCCCCC/C=C\CCCCCCCC(=O)[O-].[H+]
Status: approved, chemically balanced.
Gene Ontology function: GO:0120573 FAHFA hydrolase activity

Enzymes curated in Swiss-Prot (10 proteins, 5 organisms):
- Homo sapiens (Human): CEL, Bile salt-activated lipase (P19835; physiological direction left-to-right; by similarity); ADTRP, Androgen-dependent TFPI-regulating protein (Q96IZ2; physiological direction left-to-right; experimental; PMID:27018888); AIG1, Androgen-induced gene 1 protein (Q9NVV5; physiological direction left-to-right; experimental; PMID:27018888)
- Mus musculus (Mouse): Cel, Bile salt-activated lipase (Q64285; physiological direction left-to-right; experimental; PMID:27509211); Adtrp, Androgen-dependent TFPI-regulating protein (Q8C138; physiological direction left-to-right; by similarity); Aig1, Androgen-induced gene 1 protein (Q9D8B1; physiological direction left-to-right; by similarity)
- Bos taurus (Bovine): CEL, Bile salt-activated lipase (P30122; physiological direction left-to-right; by similarity)
- Mesocricetus auratus (Golden hamster): ADTRP, Androgen-dependent TFPI-regulating protein (Q60534; physiological direction left-to-right; by similarity)
- Rattus norvegicus (Rat): Cel, Bile salt-activated lipase (P07882; physiological direction left-to-right; by similarity); Adtrp, Androgen-dependent TFPI-regulating protein (Q5M828; physiological direction left-to-right; by similarity)

Literature: PMID:27018888, PMID:27509211
